Curated model of A. baumannii ATCC 19606 (BioModels MODEL2406250008): Pyrimidine metabolism; rn00250 Alanine, aspartate and glutamate metabolism; rn01100 Metabolic pathways
Organism: Acinetobacter baumannii ATCC 19606 = CIP 70.34 = JCM 6841
2 reactions and 3 genes.

reaction | equation | compartment | EC | gene rule | PMID
R00575: HCO3:L-glutamine amido-ligase (ADP-forming, carbamate-phosphorylating) | L-Glutamine + 2 ATP + HCO3- + H2O → L-Glutamate + Carbamoyl phosphate + 2 ADP + Orthophosphate | cytoplasm | 6.3.5.5 | PROKKA_01911 and PROKKA_01912 | -
R01397: carbamoyl-phosphate:L-aspartate carbamoyltransferase | Carbamoyl phosphate + L-Aspartate → N-Carbamoyl-L-aspartate + Orthophosphate | cytoplasm | 2.1.3.2 | PROKKA_03444 | -

Genes: PROKKA_01911, PROKKA_01912, PROKKA_03444